Automatic matches of the figure's words to Homo sapiens gene names (unchecked): PTEN, NF1, FH, PFKFB3, LDHA, PDK1, IDH1, IDH2, AGER, PRM2, MTOR, VHL, PHGDH, HK2, G6PD, FASN, ACLY

Caption: Oncogene (yellow) and tumor suppressors (light blue) control metabolism directly (isocitrate dehydrogenase, succinate dehydrogenase/fumarate hydratase, 3-phosphoglycerate dehydrogenase) or indirectly. Mechanisms including phosphorylation, and transcription, and proteolysis are illustrated. Key: broken lines indicate an indirect connection (i.e. non-direct biochemical events); unbroken lines indicate the two proteins interacting.Abbreviations: FH, fumarate hydratase; GLS1, glutaminase 1; HK2, hexokinase 2; IDH, isocitrate dehydrogenase; LDHA, lactate dehydrogenase A; OXPHOS, oxidative phosphorylation; PDH: pyruvate dehydrogenase; PDK1, pyruvate dehydrogenase kinase, isozyme 1; PFKFB3, 6-phosphofructo-2-kinase/fructose-2,6-bisphosphatase, isoform 3; PGK, phosphoglycerate kinase; PHGDH, 3-phosphoglycerate dehydrogenase; PKM2, pyruvate kinase M2 isoform; PPP, pentose phosphate pathway; SDH, succinate dehydrogenase.
Paper: Decoding key nodes in the metabolism of cancer cells: sugar &                     spice and all things nice. Reuben J. Shaw, et al. F1000 Biol Rep. 2012;4:2. PMC3255319, Figure 1
Pathway figure: Oncogenic and tumor suppressor control of metabolism
